15-methylhexadecasphing-4-enine + a fatty acyl-CoA = an N-acyl-15-methylhexadecasphing-4-enine + CoA + H(+)
Rhea reaction RHEA:34731

Participants:
- 15-methylhexadecasphing-4-enine [15-methylhexadecasphing-4-enine(1+)]: CHEBI:70771; formula C17H36NO2, charge 1; SMILES CC(C)CCCCCCCCC/C=C/[C@@H](O)[C@@H]([NH3+])CO
- a fatty acyl-CoA [fatty acyl-CoA(4−)]: CHEBI:77636; formula C22H31N7O17P3SR, charge -4; SMILES *C(=O)SCCNC(=O)CCNC(=O)[C@H](O)C(C)(C)COP(=O)([O-])OP(=O)([O-])OC[C@H]1O[C@@H](n2cnc3c(N)ncnc32)[C@H](O)[C@@H]1OP(=O)([O-])[O-]
- an N-acyl-15-methylhexadecasphing-4-enine [N-acyl-15-methylhexadecasphing-4-enine]: CHEBI:70846; formula C18H34NO3R, charge 0; SMILES *C(=O)N[C@@H](CO)[C@H](O)/C=C/CCCCCCCCCC(C)C
- CoA [coenzyme A(4−)]: CHEBI:57287; formula C21H32N7O16P3S, charge -4; SMILES CC(C)(COP(=O)([O-])OP(=O)([O-])OC[C@H]1O[C@@H](n2cnc3c(N)ncnc32)[C@H](O)[C@@H]1OP(=O)([O-])[O-])[C@@H](O)C(=O)NCCC(=O)NCCS
- H(+) [hydron]: CHEBI:15378; formula H, charge 1; SMILES [H+]
Reaction SMILES (left to right): CC(C)CCCCCCCCC/C=C/[C@@H](O)[C@@H]([NH3+])CO.*C(=O)SCCNC(=O)CCNC(=O)[C@H](O)C(C)(C)COP(=O)([O-])OP(=O)([O-])OC[C@H]1O[C@@H](N2C=NC3=C2N=CN=C3N)[C@H](O)[C@@H]1OP(=O)([O-])[O-]>>*C(=O)N[C@@H](CO)[C@H](O)/C=C/CCCCCCCCCC(C)C.CC(C)(COP(=O)([O-])OP(=O)([O-])OC[C@H]1O[C@@H](N2C=NC3=C2N=CN=C3N)[C@H](O)[C@@H]1OP(=O)([O-])[O-])[C@@H](O)C(=O)NCCC(=O)NCCS.[H+]
Status: approved, chemically balanced.
Cross-references: KEGG R01496
Specific form of: a sphingoid base + a fatty acyl-CoA = an N-acyl-sphingoid base + CoA + H(+) (RHEA:53424)
